1-Pyrroline-4-hydroxy-2-carboxylate (cpd02626) in ModelSEED biochemistry

formula C5H6NO3, charge -1, mass 128.0; SMILES O=C([O-])C1=NCC(O)C1; InChIKey AOMLMYXPXUTBQH-UHFFFAOYSA-M

Synonyms: 3-hydroxy-3,4-dihydro-2H-pyrrole-5-carboxylate; 4-hydroxy-1-pyrroline-2-carboxylate

KEGG C04282; MetaCyc CPD-1128; ChEBI 57745

Formed in:
- O2 + cis-4-Hydroxy-D-proline => H2O2 + H+ + 1-Pyrroline-4-hydroxy-2-carboxylate (rxn02946, EC 1.4.3.3)
- 2-Oxo-4-hydroxy-5-aminovalerate => H2O + H+ + 1-Pyrroline-4-hydroxy-2-carboxylate (rxn03073)
- 2 cis-4-Hydroxy-D-proline + Acceptor <=> 4 H+ + 2 1-Pyrroline-4-hydroxy-2-carboxylate + Donor-H2 (rxn24555, EC 1.5.1.-)
- O2 + cis-4-Hydroxy-D-proline + Donor-H2 <=> 2 H2O + H+ + 1-Pyrroline-4-hydroxy-2-carboxylate + Acceptor (rxn40950)
- cis-4-Hydroxy-D-proline + Sulfur-Acceptors <=> 3 H+ + 1-Pyrroline-4-hydroxy-2-carboxylate + Donor-H2 (rxn50521)
Consumed in:
- H2O + H+ + 1-Pyrroline-4-hydroxy-2-carboxylate <=> NH3 + 2,5-Dioxopentanoate (rxn01635, EC 3.5.4.22)
- 1-Pyrroline-4-hydroxy-2-carboxylate => H2O + Pyrrole-2-carboxylate (rxn03074)